# References for The Mitochondrial StAR-related Lipid Transfer Protein (StAR) Family (TC 8.A.120)

Alpy, F. and C. Tomasetto. (2006). MLN64 and MENTHO, two mediators of endosomal cholesterol transport. Biochem Soc Trans 34: 343-345.
Arunkumar, R., A. Gorusupudi, and P.S. Bernstein. (2020). The macular carotenoids: A biochemical overview. Biochim. Biophys. Acta. Mol. Cell Biol. Lipids 1865: 158617.
Asif, K., L. Memeo, S. Palazzolo, Y. Frión-Herrera, S. Parisi, I. Caligiuri, V. Canzonieri, C. Granchi, T. Tuccinardi, and F. Rizzolio. (2021). STARD3: A Prospective Target for Cancer Therapy. Cancers (Basel) 13:.
Balboa, E., J. Castro, M.J. Pinochet, G.I. Cancino, N. Matías, P.J. Sáez, A. Martínez, A.R. Álvarez, C. Garcia-Ruiz, J.C. Fernandez-Checa, and S. Zanlungo. (2017). MLN64 induces mitochondrial dysfunction associated with increased mitochondrial cholesterol content. Redox Biol 12: 274-284.
Horibata, Y., H. Ando, M. Satou, H. Shimizu, S. Mitsuhashi, Y. Shimizu, M. Itoh, and H. Sugimoto. (2017). Identification of the N-terminal transmembrane domain of StarD7 and its importance for mitochondrial outer membrane localization and phosphatidylcholine transfer. Sci Rep 7: 8793.
Kennedy, B.E., C.T. Madreiter, N. Vishnu, R. Malli, W.F. Graier, and B. Karten. (2014). Adaptations of energy metabolism associated with increased levels of mitochondrial cholesterol in Niemann-Pick type C1-deficient cells. J. Biol. Chem. 289: 16278-16289.
Liapis, A., F.W. Chen, J.P. Davies, R. Wang, and Y.A. Ioannou. (2012). MLN64 transport to the late endosome is regulated by binding to 14-3-3 via a non-canonical binding site. PLoS One 7: e34424.
Liu, M., Y. Liu, J. Zheng, X. An, J. Wen, F. Zhu, J. Jia, D. Guo, and N. Chen. (2025). Targeting STARD4/EGFR axis inhibits growth and overcomes lenvatinib resistance in hepatocellular carcinoma. Genes Dis 12: 101556.
Miller, W.L. (2013). Steroid hormone synthesis in mitochondria. Mol. Cell Endocrinol 379: 62-73.
Rodriguez-Agudo, D., S. Ren, E. Wong, D. Marques, K. Redford, G. Gil, P. Hylemon, and W.M. Pandak. (2008). Intracellular cholesterol transporter StarD4 binds free cholesterol and increases cholesteryl ester formation. J Lipid Res 49: 1409-1419.
Roth, G.E., M.S. Gierl, L. Vollborn, M. Meise, R. Lintermann, and G. Korge. (2004). The Drosophila gene Start1: a putative cholesterol transporter and key regulator of ecdysteroid synthesis. Proc. Natl. Acad. Sci. USA 101: 1601-1606.
Soccio, R.E. and J.L. Breslow. (2003). StAR-related lipid transfer (START) proteins: mediators of intracellular lipid metabolism. J. Biol. Chem. 278: 22183-22186.
Talandashti, R., L. van Ek, C. Gehin, D. Xue, M. Moqadam, A.C. Gavin, and N. Reuter. (2024). Membrane specificity of the human cholesterol transfer protein STARD4. J. Mol. Biol. 436: 168572.
Xie, H. and H. Weinstein. (2025). Recognition of Specific PIP2-subtype Composition Triggers the Allosteric Control Mechanism for Selective Membrane Targeting of Cargo Loading and Release Functions of the Intracellular Sterol Transporter StarD4. J. Mol. Biol. 169157. [Epub: Ahead of Print]